D-apiofuranose (cpd38091) in ModelSEED biochemistry

formula C5H10O5, charge 0; SMILES OC[C@@]1(O)COC(O)[C@@H]1O; InChIKey ASNHGEVAWNWCRQ-LJJLCWGRSA-N

Synonyms: (3R,4R)-4-(hydroxymethyl)oxolane-2,3,4-triol; (3R,4R)-4-(hydroxymethyl)tetrahydrofuran-2,3,4-triol; 3-C-(hydroxymethyl)-D-glycero-tetrofuranose; 3-C-(hydroxymethyl)-D-glycero-tetrose; 3-hydroxymethyl-D-erythro-tetrose; furanose D-apiose

MetaCyc CPD-22558; ChEBI 141215

Formed in:
- D-Apiose <=> D-apiofuranose (rxn54206)
Consumed in:
- NAD + D-apiofuranose <=> NADH + H+ + D-apionolactone (rxn54210)